(2R,3aS,5aR,5bS,9S,13S,14R,16aS,16bR)-2- {[(3R,4R,5R,6S)-4,5-dihydroxy-3-methoxy-6-methyloxan-2-yl]oxy}-9-ethyl-13-hydroxy-14-methyl-1H,2H,3H,3aH,5aH,5bH,6H,7H,9H,10H,11H,12H,13H,14H,15H,16aH,16bH-as-indaceno[3,2-d]oxacyclododecane-7,15-dione (cpd35438) in ModelSEED biochemistry

formula C31H46O9, charge 0, mass 562.699; SMILES CC[C@H]1CCC[C@H](O)[C@@H](C)C(=O)C2=C[C@@H]3[C@@H](C=C[C@@H]4C[C@@H](O[C@@H]5O[C@@H](C)[C@H](O)[C@@H](O)[C@H]5OC)C[C@@H]34)[C@@H]2CC(=O)O1; InChIKey MZQOGEPCWATXRH-UOADEYMPSA-N

Synonyms: 2'-O-methyl-rhamnosyl tetracyclic spinosyn pseudoaglycone

MetaCyc CPD-14632

Formed in:
- S-Adenosyl-L-methionine + (2R,3aS,5aR,5bS,9S,13S,14R,16aS,16bR)-9-ethyl-13-hydroxy-14-methyl-2-{[(3R,4R,5R,6S)-3,4,5-trihydroxy-6-methyloxan-2-yl]oxy}-1H,2H,3H,3aH,5aH,5bH,6H,7H,9H,10H,11H,12H,13H,14H,15H,16aH,16bH-as-indaceno[3,2-d]oxacyclododecane-7,15-dione <=> S-Adenosyl-homocysteine + H+ + (2R,3aS,5aR,5bS,9S,13S,14R,16aS,16bR)-2- {[(3R,4R,5R,6S)-4,5-dihydroxy-3-methoxy-6-methyloxan-2-yl]oxy}-9-ethyl-13-hydroxy-14-methyl-1H,2H,3H,3aH,5aH,5bH,6H,7H,9H,10H,11H,12H,13H,14H,15H,16aH,16bH-as-indaceno[3,2-d]oxacyclododecane-7,15-dione (rxn41561)
Consumed in:
- S-Adenosyl-L-methionine + (2R,3aS,5aR,5bS,9S,13S,14R,16aS,16bR)-2- {[(3R,4R,5R,6S)-4,5-dihydroxy-3-methoxy-6-methyloxan-2-yl]oxy}-9-ethyl-13-hydroxy-14-methyl-1H,2H,3H,3aH,5aH,5bH,6H,7H,9H,10H,11H,12H,13H,14H,15H,16aH,16bH-as-indaceno[3,2-d]oxacyclododecane-7,15-dione <=> S-Adenosyl-homocysteine + H+ + (2R,3aS,5aR,5bS,9S,13S,14R,16aS,16bR)-9-ethyl-13-hydroxy-2-{[(3R,4R,5S,6S)-5-hydroxy-3,4-dimethoxy-6-methyloxan-2-yl]oxy}-14-methyl-1H,2H,3H,3aH,5aH,5bH,6H,7H,9H,10H,11H,12H,13H,14H,15H,16aH,16bH-as-indaceno[3,2-d]oxacyclododecane-7,15-dione (rxn42896)